MNXR95511: N-acetyllactosaminide beta-1,3-N-acetylglucosaminyltransferase, Golgi apparatus

Reaction: UDP + Keratan sulfate I biosynthesis, precursor 34 = UDP-N-acetyl-alpha-D-glucosamine + Keratan sulfate I biosynthesis, precursor 33
Not balanced or not checked.
Compounds:
- UDP (MNXM1102128; chebi:58223), C9H11N2O12P2, charge -3, SMILES O=C1C=CN([C@@H]2O[C@H](COP(=O)([O-])OP(=O)([O-])[O-])[C@@H](O)[C@H]2O)C(=O)N1
- Keratan sulfate I biosynthesis, precursor 34 (MNXM11972; biggM:ksi_pre34)
- UDP-N-acetyl-alpha-D-glucosamine (MNXM1104529; chebi:57705), C17H25N3O17P2, charge -2, SMILES CC(=O)N[C@H]1[C@@H](OP(=O)([O-])OP(=O)([O-])OC[C@H]2O[C@@H](N3C=CC(=O)NC3=O)[C@H](O)[C@@H]2O)O[C@H](CO)[C@@H](O)[C@@H]1O
- Keratan sulfate I biosynthesis, precursor 33 (MNXM11971; biggM:ksi_pre33)

The same reaction in each source database:
- BiGG AG13T15g (N-acetyllactosaminide beta-1,3-N-acetylglucosaminyltransferase, Golgi apparatus): H+ + Keratan sulfate I biosynthesis, precursor 34 + UDP C9H11N2O12P2 = Keratan sulfate I biosynthesis, precursor 33 + UDP-N-acetyl-D-glucosamine
